Automatic matches of the figure's words to Homo sapiens gene names (unchecked): AMER1, CYP2B6, AOPEP, COL4A5, SLC2A10, CAVIN2

Caption: Reconstitution of Rutaceae and Meliaceae limonoid biosynthetic pathway. (A) Combinatorial expression of gene sets for the production of kihadalactone A [19] and azadirone [18] in N. benthamiana leaves. (B) Summarization of limonoid biosynthetic pathway. Genes from Citrus are shown in brown and those from Melia are shown in dark blue. Solid and dashed arrows denote single and multiple enzymatic steps, respectively. Abbreviations: OSC, Oxidosqualene cyclase; P450, cytochrome P450 monooxygenase; AT, acyltransferase; SDR, short chain dehydrogenase reductase; AKR, aldo-keto reductase; MOI, melianol oxide isomerase and LFS, limonoid furan synthase
Paper: Recent trends in the elucidation of complex triterpene biosynthetic pathways in horticultural trees. Sandeep Dinday, et al. Hortic Res. 2025 Jan;12(1). PMC11718399, F6
Pathway figure: Reconstitution of Rutaceae and Meliaceae limonoid biosynthetic pathway
